Complex: Neuronal nicotinic acetylcholine receptor complex, alpha3-beta4
Organism: Rattus norvegicus
Complex Portal accession: CPX-205
Also called: neuronal nicotinic acetylcholine-gated receptor-channel complex; neuronal nicotinic cholinergic receptor complex; neuronal acetylcholine receptor; alpha3-beta4; neuronal nicotinic acetylcholine-gated ion channel complex; neuronal nicotinic acetylcholine-gated cation channel complex; neuronal nicotinic acetylcholine-gated receptor complex; ionotropic acetylcholine receptor complex
Assembly: Heteropentamer

A ligand-gated ion channel receptor complex that is sensitive to endogenous achetylcholine and exogenous nicotinic agents. Ligand binding causes a conformational change of the receptor resulting in the formation of a pore that is permeable to Na+ and/or Ca2+ (inward) and K+ (outward) thereby depolarising the neuron. Mediates fast, short-lived synaptic transmission of neurotransmitters. Found in the central nervous systems brain (cerebellum, habenula, pineal gland, trigeminal nerve, vagus nerve), the peripheral nervous system (autonomic ganglia, ciliary ganglia) and non-neural tissues (adrenal medulla). Upregulated by pro-inflammatory cytokines, like TNF-alpha.

Properties: Pentamer with stoichiometry 2:3, possibly also 3:2. The alpha subunit always supplies the ‘plus’-side of the ligand binding interface and determines ligand affinity whilst any subunit can supply the ‘minus’-binding side which determines ligand selectivity. At least two ligand binding sides are present. Each subunit has four transmembrane domains and the transmembrane domains 2 line the channel influencing channel conductance and ion selectivity. Signal sequences guide cotranslational assembly in the ER membrane. Palmitoylation of cysteine residues during assembly influence cell-specific expression on the plasma membrane. N-linked, NH2-terminal glycosylation is required for insertion into the plasma membrane. Phosphorylation of the cytoplasmic loop regulates assembly, expression and function. MW ~290 kD for pentamer.

Gene Ontology: acetylcholine-gated cation channel activity (GO:0022848); membrane depolarization (GO:0051899); nicotinic acetylcholine-gated receptor-channel complex (GO:0005892); acetylcholine binding (GO:0042166)

Components:
1. Chrna3 processed chain (Neuronal acetylcholine receptor subunit alpha-3, UniProt P04757-PRO_0000000348)
2. Chrnb4 processed chain (Neuronal acetylcholine receptor subunit beta-4, UniProt P12392-PRO_0000000391)

Ligands: acetylcholine (CHEBI:15355); nicotine (CHEBI:18723)
ChEMBL targets: CHEMBL1907593
Evidence: physical interaction evidence used in manual assertion (ECO:0000353); intact:EBI-10690057
References: PMID 10353988, PMID 25460185, PMID 15247319, PMID 19481063, PMID 19126755